Curated chemical-gene interactions, Comparative Toxicogenomics Database
Organism: Gallus gallus

Effects on cell and tissue processes:
- [Thiram affects amino acid metabolic process] which results in decreased abundance of the compound, in Heart (PMID 36288636)

Compound: Valine (MeSH D014633)
